Testosterone Drug Metabolism Action Pathway (SMP0143070, PW144738)

Organism: Homo sapiens
Category: Drug Action

Compounds and other labels in the diagram
Testosterone